Possible Homo sapiens genes, matched automatically to the figure's text: TLR4, SLC3A2, SIRT1, FADD, NLRP3, RIPK1, SIRT3, PINK1, IL18, GPX4, MTOR, RIPK3, GSDMD, MLKL

Caption: Pathophysiology and signaling pathway mechanism
Paper: Current Status and Future Prospects of Research on Sepsis-Related Acute Kidney Injury. Yurou Wang, et al. Int J Mol Sci. 2026 Feb;27(3). PMC12897986, F1
Pathway figure: Current Status and Future Prospects of Research on Sepsis-Related Acute Kidney Injury
